lrrtm1 (ZFIN:ZDB-GENE-050506-80)
Organism: Danio rerio
Type: Gene Ontology causal activity model

Annotated activities:
- lrrtm1 has identical protein binding [direct assay: PMID 19765300]
- lrrtm1 has protein binding [physical interaction: PMID 19765300]